Pathway: L-leucine biosynthesis
Organism: Histophilus somni (strain 2336) (Haemophilus somnus)

Class: Amino-acid biosynthesis

Sub-pathway: L-leucine from 3-methyl-2-oxobutanoate
Step 1 of 4: 2-isopropylmalate synthase, gene leuA (HSM_0717), UniProt B0USF6, EC 2.3.3.13
  3-methyl-2-oxobutanoate + acetyl-CoA + H2O = (2S)-2-isopropylmalate + CoA + H(+) [RHEA:21524]
  Cofactors: Mn(2+)
  Location: Cytoplasm
  Function: Catalyzes the condensation of the acetyl group of acetyl-CoA with 3-methyl-2-oxobutanoate (2-ketoisovalerate) to form 3-carboxy-3-hydroxy-4-methylpentanoate (2-isopropylmalate).
  Evidence for the pathway: by sequence model
Step 2 of 4: 3-isopropylmalate dehydratase large subunit, gene leuC (HSM_0715), UniProt B0USF4, EC 4.2.1.33
  (2R,3S)-3-isopropylmalate = (2S)-2-isopropylmalate [RHEA:32287]
  Cofactors: [4Fe-4S] cluster
  Evidence for the pathway: by sequence model
Step 2 of 4: 3-isopropylmalate dehydratase small subunit, gene leuD (HSM_0714), UniProt B0USF3, EC 4.2.1.33
  (2R,3S)-3-isopropylmalate = (2S)-2-isopropylmalate [RHEA:32287]
  Evidence for the pathway: by sequence model
